L-histidine biosynthesis in Lacticaseibacillus paracasei (strain ATCC 334 / BCRC 17002 / CCUG 31169 / CIP 107868 / KCTC 3260 / NRRL B-441) (Lactobacillus paracasei)

Class: Amino-acid biosynthesis

Sub-pathway: L-histidine from 5-phospho-alpha-D-ribose 1-diphosphate
Step 1 of 9: ATP phosphoribosyltransferase, gene hisG (LSEI_1434), UniProt Q039B0, EC 2.4.2.17
  1-(5-phospho-beta-D-ribosyl)-ATP + diphosphate = 5-phospho-alpha-D-ribose 1-diphosphate + ATP [RHEA:18473]
  Location: Cytoplasm
  Evidence for the pathway: by sequence model
Step 1 of 9: ATP phosphoribosyltransferase regulatory subunit, gene hisZ (LSEI_1435), UniProt Q039A9
  Location: Cytoplasm
  Function: Required for the first step of histidine biosynthesis. May allow the feedback regulation of ATP phosphoribosyltransferase activity by histidine.
  Evidence for the pathway: by sequence model
Step 2 of 9: Phosphoribosyl-ATP pyrophosphatase, gene hisE (LSEI_1427), UniProt Q039B7, EC 3.6.1.31
  1-(5-phospho-beta-D-ribosyl)-ATP + H2O = 1-(5-phospho-beta-D-ribosyl)-5'-AMP + diphosphate + H(+) [RHEA:22828]
  Location: Cytoplasm
  Evidence for the pathway: by sequence model
Step 3 of 9: Phosphoribosyl-AMP cyclohydrolase, gene hisI (LSEI_1428), UniProt Q039B6, EC 3.5.4.19
  1-(5-phospho-beta-D-ribosyl)-5'-AMP + H2O = 1-(5-phospho-beta-D-ribosyl)-5-[(5-phospho-beta-D-ribosylamino)methylideneamino]imidazole-4-carboxamide [RHEA:20049]
  Cofactors: Mg(2+), Zn(2+)
  Location: Cytoplasm
  Function: Catalyzes the hydrolysis of the adenine ring of phosphoribosyl-AMP.
  Evidence for the pathway: by sequence model
Step 4 of 9: 1-(5-phosphoribosyl)-5-[(5-phosphoribosylamino)methylideneamino] imidazole-4-carboxamide isomerase, gene hisA (LSEI_1430), UniProt Q039B4, EC 5.3.1.16
  1-(5-phospho-beta-D-ribosyl)-5-[(5-phospho-beta-D-ribosylamino)methylideneamino]imidazole-4-carboxamide = 5-[(5-phospho-1-deoxy-D-ribulos-1-ylimino)methylamino]-1-(5-phospho-beta-D-ribosyl)imidazole-4-carboxamide [RHEA:15469]
  Location: Cytoplasm
  Evidence for the pathway: by sequence model
Step 5 of 9: Imidazole glycerol phosphate synthase subunit HisF, gene hisF (LSEI_1429), UniProt Q039B5, EC 4.3.2.10
  5-[(5-phospho-1-deoxy-D-ribulos-1-ylimino)methylamino]-1-(5-phospho-beta-D-ribosyl)imidazole-4-carboxamide + L-glutamine = D-erythro-1-(imidazol-4-yl)glycerol 3-phosphate + 5-amino-1-(5-phospho-beta-D-ribosyl)imidazole-4-carboxamide + L-glutamate + H(+) [RHEA:24793]
  Location: Cytoplasm
  Evidence for the pathway: by sequence model
Step 5 of 9: Imidazole glycerol phosphate synthase subunit HisH, gene hisH (LSEI_1431), UniProt Q039B3, EC 4.3.2.10, 3.5.1.2
  5-[(5-phospho-1-deoxy-D-ribulos-1-ylimino)methylamino]-1-(5-phospho-beta-D-ribosyl)imidazole-4-carboxamide + L-glutamine = D-erythro-1-(imidazol-4-yl)glycerol 3-phosphate + 5-amino-1-(5-phospho-beta-D-ribosyl)imidazole-4-carboxamide + L-glutamate + H(+) [RHEA:24793]
  L-glutamine + H2O = L-glutamate + NH4(+) [RHEA:15889]
  Location: Cytoplasm
  Function: IGPS catalyzes the conversion of PRFAR and glutamine to IGP, AICAR and glutamate. The HisH subunit catalyzes the hydrolysis of glutamine to glutamate and ammonia as part of the synthesis of IGP and AICAR. The resulting ammonia molecule is channeled to the active site of HisF.
  Evidence for the pathway: by sequence model
Step 6 of 9: Imidazoleglycerol-phosphate dehydratase, gene hisB (LSEI_1432), UniProt Q039B2, EC 4.2.1.19
  D-erythro-1-(imidazol-4-yl)glycerol 3-phosphate = 3-(imidazol-4-yl)-2-oxopropyl phosphate + H2O [RHEA:11040]
  Location: Cytoplasm
  Evidence for the pathway: by sequence model
